spore coat protein A, manganese oxidase
KEGG ortholog K06324
Symbol: cotA
EC: 1.16.3.3

Functional classification:
* KEGG Orthology (KO) > Not Included in Pathway or Brite > Unclassified: metabolism > Enzymes with EC numbers
* Enzymes > 1. Oxidoreductases > 1.16  Oxidizing metal ions > 1.16.3  With oxygen as acceptor > 1.16.3.3  manganese oxidase

Genes in model organisms:
* Bacillus subtilis subsp. subtilis 168: cotA

Cross-references:
* COG: COG2132

References:
* Zheng LB and Losick R. Cascade regulation of spore coat gene expression in Bacillus subtilis. J Mol Biol 212:645-60 (1990) PMID:1691789
* Su J et al. CotA, a multicopper oxidase from Bacillus pumilus WH4, exhibits manganese-oxidase activity. PLoS One 8:e60573 (2013) doi:10.1371/journal.pone.0060573
